Tocopherol biosynthesis: steps and enzymes across species

Class: Cofactor biosynthesis. Curated in 9 organisms.

Members:
- Geranylgeranyl diphosphate reductase, chloroplastic (EC 1.3.1.83), 3 proteins: phytyl diphosphate + 3 NADP(+) = geranylgeranyl diphosphate + 3 NADPH + 3 H(+)
- Probable phytol kinase 2, chloroplastic (EC 2.7.1.182), 2 proteins: phytol + CTP = phytyl phosphate + CDP + H(+)
- Probable phytol kinase 1, chloroplastic (EC 2.7.1.182), 2 proteins: phytol + CTP = phytyl phosphate + CDP + H(+)
- 2-methyl-6-phytyl-1,4-hydroquinone methyltransferase, chloroplastic (EC 2.1.1.295), 2 proteins: 2-methyl-6-phytyl-1,4-benzene-1,4-diol + S-adenosyl-L-methionine = 2,3-dimethyl-6-phytylbenzene-1,4-diol + S-adenosyl-L-homocysteine + H(+); 2-methyl-6-(all-trans-nonaprenyl)benzene-1,4-diol + S-adenosyl-L-methionine = plastoquinol-9 + S-adenosyl-L-homocysteine + H(+); 6-geranylgeranyl-2-methylbenzene-1,4-diol + S-adenosyl-L-methionine = 6-geranylgeranyl-2,3-dimethylbenzene-1,4-diol + S-adenosyl-L-homocysteine + H(+)
- Homogentisate geranylgeranyltransferase (EC 2.5.1.116), 2 proteins: homogentisate + (2E,6E,10E)-geranylgeranyl diphosphate + H(+) = 6-geranylgeranyl-2-methylbenzene-1,4-diol + CO2 + diphosphate
- Probable phytol kinase, chloroplastic (EC 2.7.1.182), 2 proteins: phytol + CTP = phytyl phosphate + CDP + H(+)
- Tocopherol cyclase, chloroplastic (EC 5.5.1.24), 2 proteins: delta-tocopherol = 2-methyl-6-phytyl-1,4-benzene-1,4-diol; gamma-tocopherol = 2,3-dimethyl-6-phytylbenzene-1,4-diol; delta-tocotrienol = 6-geranylgeranyl-2-methylbenzene-1,4-diol; gamma-tocotrienol = 6-geranylgeranyl-2,3-dimethylbenzene-1,4-diol
- 2-methyl-6-phytyl-1,4-hydroquinone methyltransferase 1, chloroplastic (EC 2.1.1.295), 1 protein: 2-methyl-6-phytyl-1,4-benzene-1,4-diol + S-adenosyl-L-methionine = 2,3-dimethyl-6-phytylbenzene-1,4-diol + S-adenosyl-L-homocysteine + H(+); 2-methyl-6-(all-trans-nonaprenyl)benzene-1,4-diol + S-adenosyl-L-methionine = plastoquinol-9 + S-adenosyl-L-homocysteine + H(+); 6-geranylgeranyl-2-methylbenzene-1,4-diol + S-adenosyl-L-methionine = 6-geranylgeranyl-2,3-dimethylbenzene-1,4-diol + S-adenosyl-L-homocysteine + H(+)
- Homogentisate geranylgeranyltransferase, chloroplastic (EC 2.5.1.116), 1 protein: homogentisate + (2E,6E,10E)-geranylgeranyl diphosphate + H(+) = 6-geranylgeranyl-2-methylbenzene-1,4-diol + CO2 + diphosphate
- Probable homogentisate phytyltransferase 1, chloroplastic (EC 2.5.1.115), 1 protein: phytyl diphosphate + homogentisate + H(+) = 2-methyl-6-phytyl-1,4-benzene-1,4-diol + CO2 + diphosphate
- Probable homogentisate phytyltransferase 2, chloroplastic (EC 2.5.1.115), 1 protein: phytyl diphosphate + homogentisate + H(+) = 2-methyl-6-phytyl-1,4-benzene-1,4-diol + CO2 + diphosphate
- 2-methyl-6-phytyl-1,4-hydroquinone methyltransferase 2, chloroplastic (EC 2.1.1.295), 1 protein: 2-methyl-6-phytyl-1,4-benzene-1,4-diol + S-adenosyl-L-methionine = 2,3-dimethyl-6-phytylbenzene-1,4-diol + S-adenosyl-L-homocysteine + H(+); 2-methyl-6-(all-trans-nonaprenyl)benzene-1,4-diol + S-adenosyl-L-methionine = plastoquinol-9 + S-adenosyl-L-homocysteine + H(+); 6-geranylgeranyl-2-methylbenzene-1,4-diol + S-adenosyl-L-methionine = 6-geranylgeranyl-2,3-dimethylbenzene-1,4-diol + S-adenosyl-L-homocysteine + H(+)
- Probable tocopherol cyclase, chloroplastic, 1 protein
- Probable tocopherol O-methyltransferase, chloroplastic (EC 2.1.1.95), 1 protein: gamma-tocopherol + S-adenosyl-L-methionine = (+)-alpha-tocopherol + S-adenosyl-L-homocysteine + H(+); delta-tocotrienol + S-adenosyl-L-methionine = beta-tocotrienol + S-adenosyl-L-homocysteine + H(+); gamma-tocotrienol + S-adenosyl-L-methionine = alpha-tocotrienol + S-adenosyl-L-homocysteine + H(+); delta-tocopherol + S-adenosyl-L-methionine = beta-tocopherol + S-adenosyl-L-homocysteine + H(+)
- Homogentisate phytyltransferase 1, chloroplastic (EC 2.5.1.115), 1 protein: phytyl diphosphate + homogentisate + H(+) = 2-methyl-6-phytyl-1,4-benzene-1,4-diol + CO2 + diphosphate
- Tocopherol O-methyltransferase, chloroplastic (EC 2.1.1.95), 1 protein: gamma-tocopherol + S-adenosyl-L-methionine = (+)-alpha-tocopherol + S-adenosyl-L-homocysteine + H(+); delta-tocotrienol + S-adenosyl-L-methionine = beta-tocotrienol + S-adenosyl-L-homocysteine + H(+); gamma-tocotrienol + S-adenosyl-L-methionine = alpha-tocotrienol + S-adenosyl-L-homocysteine + H(+); delta-tocopherol + S-adenosyl-L-methionine = beta-tocopherol + S-adenosyl-L-homocysteine + H(+)
- Phytol kinase 1, chloroplastic (EC 2.7.1.182), 1 protein: phytol + CTP = phytyl phosphate + CDP + H(+)
- Protein VTE6, chloroplastic (EC 2.7.4.-), 1 protein: phytyl phosphate + a ribonucleoside 5'-triphosphate = phytyl diphosphate + a ribonucleoside 5'-diphosphate; phytyl phosphate + CTP = phytyl diphosphate + CDP
- Geranylgeranyl diphosphate reductase (EC 1.3.1.83), 1 protein: phytyl diphosphate + 3 NADP(+) = geranylgeranyl diphosphate + 3 NADPH + 3 H(+)
- 2-methyl-6-phytyl-1,4-hydroquinone methyltransferase (EC 2.1.1.295), 1 protein: 2-methyl-6-phytyl-1,4-benzene-1,4-diol + S-adenosyl-L-methionine = 2,3-dimethyl-6-phytylbenzene-1,4-diol + S-adenosyl-L-homocysteine + H(+); 2-methyl-6-(all-trans-nonaprenyl)benzene-1,4-diol + S-adenosyl-L-methionine = plastoquinol-9 + S-adenosyl-L-homocysteine + H(+); 6-geranylgeranyl-2-methylbenzene-1,4-diol + S-adenosyl-L-methionine = 6-geranylgeranyl-2,3-dimethylbenzene-1,4-diol + S-adenosyl-L-homocysteine + H(+)
- Homogentisate phytyltransferase (EC 2.5.1.115), 1 protein: phytyl diphosphate + homogentisate + H(+) = 2-methyl-6-phytyl-1,4-benzene-1,4-diol + CO2 + diphosphate
- Phytol kinase (EC 2.7.1.182), 1 protein: phytol + CTP = phytyl phosphate + CDP + H(+)
- Probable phytol kinase 3, chloroplastic (EC 2.7.1.182), 1 protein: phytol + CTP = phytyl phosphate + CDP + H(+)
